Pathway: protein ubiquitination
Organism: Xenopus laevis (African clawed frog) (part 2 of 2)

Class: Protein modification

Member: Peroxisome biogenesis factor 2, gene pex2.L, UniProt A0A1L8FZ98, EC 2.3.2.27, 2.3.2.36
  [E2 ubiquitin-conjugating enzyme]-S-ubiquitinyl-L-cysteine + [acceptor protein]-L-cysteine = [E2 ubiquitin-conjugating enzyme]-L-cysteine + [acceptor protein]-S-ubiquitinyl-L-cysteine.
  S-ubiquitinyl-[E2 ubiquitin-conjugating enzyme]-L-cysteine + [acceptor protein]-L-lysine = [E2 ubiquitin-conjugating enzyme]-L-cysteine + N(6)-ubiquitinyl-[acceptor protein]-L-lysine.
  Location: Peroxisome membrane; Multi-pass membrane protein
  Evidence for the pathway: by similarity
Member: E3 ubiquitin-protein ligase PPP1R11, gene ppp1r11, UniProt Q6DDH0, EC 2.3.2.27
  S-ubiquitinyl-[E2 ubiquitin-conjugating enzyme]-L-cysteine + [acceptor protein]-L-lysine = [E2 ubiquitin-conjugating enzyme]-L-cysteine + N(6)-ubiquitinyl-[acceptor protein]-L-lysine.
Member: Roquin-1, gene rc3h1, UniProt Q6NUC6, EC 2.3.2.27
  S-ubiquitinyl-[E2 ubiquitin-conjugating enzyme]-L-cysteine + [acceptor protein]-L-lysine = [E2 ubiquitin-conjugating enzyme]-L-cysteine + N(6)-ubiquitinyl-[acceptor protein]-L-lysine.
  Location: Cytoplasm, P-body. Cytoplasmic granule
  Function: Post-transcriptional repressor. May recognize and bind to the 3'-UTR of some mRNAs and promote mRNA decay.
  Evidence for the pathway: by similarity
Member: E3 ubiquitin-protein ligase rfwd3.L, gene rfwd3.L, UniProt A0A1L8GLK3, EC 2.3.2.27
  S-ubiquitinyl-[E2 ubiquitin-conjugating enzyme]-L-cysteine + [acceptor protein]-L-lysine = [E2 ubiquitin-conjugating enzyme]-L-cysteine + N(6)-ubiquitinyl-[acceptor protein]-L-lysine. PMID:33321094
  Cofactors: [4Fe-4S] cluster
  Location: Nucleus. Nucleus, PML body. Cytoplasm
  Function: E3 ubiquitin-protein ligase required for the repair of DNA interstrand cross-links (ICL) in response to DNA damage (By similarity). Plays a key role in RPA-mediated DNA damage signaling and repair (By similarity). Required to translesion DNA synthesis across DNA-protein cross-link adducts by catalyzing ubiquitination of proteins on single-stranded DNA (ssDNA) (PubMed:33321094). Mediates ubiquitination of the hmces DNA-protein cross-link, possibly promoting its degradation (PubMed:33321094).
  Evidence for the pathway: experimental (PMID:33321094)
Member: E3 ubiquitin-protein ligase rfwd3.S, gene rfwd3.S, UniProt A0A974CYQ5, EC 2.3.2.27
  S-ubiquitinyl-[E2 ubiquitin-conjugating enzyme]-L-cysteine + [acceptor protein]-L-lysine = [E2 ubiquitin-conjugating enzyme]-L-cysteine + N(6)-ubiquitinyl-[acceptor protein]-L-lysine. PMID:33321094
  Cofactors: [4Fe-4S] cluster
  Location: Nucleus. Nucleus, PML body. Cytoplasm
  Function: E3 ubiquitin-protein ligase required for the repair of DNA interstrand cross-links (ICL) in response to DNA damage (By similarity). Plays a key role in RPA-mediated DNA damage signaling and repair (By similarity). Required to translesion DNA synthesis across DNA-protein cross-link adducts by catalyzing ubiquitination of proteins on single-stranded DNA (ssDNA) (PubMed:33321094). Mediates ubiquitination of the hmces DNA-protein cross-link, possibly promoting its degradation (PubMed:33321094).
  Evidence for the pathway: experimental (PMID:33321094)
Member: E3 ubiquitin-protein ligase RNF10, gene rnf10, UniProt Q32NQ8, EC 2.3.2.27
  S-ubiquitinyl-[E2 ubiquitin-conjugating enzyme]-L-cysteine + [acceptor protein]-L-lysine = [E2 ubiquitin-conjugating enzyme]-L-cysteine + N(6)-ubiquitinyl-[acceptor protein]-L-lysine.
  Location: Cytoplasm. Nucleus
  Evidence for the pathway: by similarity
Member: E3 ubiquitin-protein ligase arkadia-A, gene rnf111-a, UniProt Q90ZT7, EC 2.3.2.27
  S-ubiquitinyl-[E2 ubiquitin-conjugating enzyme]-L-cysteine + [acceptor protein]-L-lysine = [E2 ubiquitin-conjugating enzyme]-L-cysteine + N(6)-ubiquitinyl-[acceptor protein]-L-lysine.
  Regulation: Binds free ubiquitin non-covalently via its RING-type zinc finger. Ubiquitin-binding leads to enhance the E3 ubiquitin-protein ligase activity by stabilizing the ubiquitin-conjugating enzyme E2 (donor ubiquitin) in the 'closed' conformation and activating ubiquitin transfer.
  Location: Nucleus. Cytoplasm. Nucleus, PML body
  Evidence for the pathway: by similarity
Member: E3 ubiquitin-protein ligase arkadia-B, gene rnf111-b, UniProt Q6NRV8, EC 2.3.2.27
  S-ubiquitinyl-[E2 ubiquitin-conjugating enzyme]-L-cysteine + [acceptor protein]-L-lysine = [E2 ubiquitin-conjugating enzyme]-L-cysteine + N(6)-ubiquitinyl-[acceptor protein]-L-lysine.
  Regulation: Binds free ubiquitin non-covalently via its RING-type zinc finger. Ubiquitin-binding leads to enhance the E3 ubiquitin-protein ligase activity by stabilizing the ubiquitin-conjugating enzyme E2 (donor ubiquitin) in the 'closed' conformation and activating ubiquitin transfer.
  Location: Nucleus. Cytoplasm. Nucleus, PML body
  Evidence for the pathway: by similarity
Member: E3 ubiquitin-protein ligase arkadia-C, gene rnf111-c, UniProt Q66J97, EC 2.3.2.27
  S-ubiquitinyl-[E2 ubiquitin-conjugating enzyme]-L-cysteine + [acceptor protein]-L-lysine = [E2 ubiquitin-conjugating enzyme]-L-cysteine + N(6)-ubiquitinyl-[acceptor protein]-L-lysine.
  Regulation: Binds free ubiquitin non-covalently via its RING-type zinc finger. Ubiquitin-binding leads to enhance the E3 ubiquitin-protein ligase activity by stabilizing the ubiquitin-conjugating enzyme E2 (donor ubiquitin) in the 'closed' conformation and activating ubiquitin transfer.
  Location: Nucleus. Cytoplasm. Nucleus, PML body
  Evidence for the pathway: by similarity
Member: E3 ubiquitin-protein ligase RNF12-A, gene rnf12-a, UniProt Q641J8, EC 2.3.2.27
  S-ubiquitinyl-[E2 ubiquitin-conjugating enzyme]-L-cysteine + [acceptor protein]-L-lysine = [E2 ubiquitin-conjugating enzyme]-L-cysteine + N(6)-ubiquitinyl-[acceptor protein]-L-lysine.
  Location: Nucleus
Member: E3 ubiquitin-protein ligase RNF12-B, gene rnf12-b, UniProt Q7T037, EC 2.3.2.27
  S-ubiquitinyl-[E2 ubiquitin-conjugating enzyme]-L-cysteine + [acceptor protein]-L-lysine = [E2 ubiquitin-conjugating enzyme]-L-cysteine + N(6)-ubiquitinyl-[acceptor protein]-L-lysine.
  Location: Nucleus
  Function: Acts as an E3 ubiquitin-protein ligase specific for ldb1, mediating ubiquitination and proteasome-dependent degradation of excess ldb1 in a RING-dependent manner. Does not degrade ldb1 bound to lhx1/lim1, nor lim1 itself and thus contributes to the establishment of proper ldb1-lhx1/lim1 stoichiometry and the formation of a ldb1-lhx1/lim1 complex. Interferes with Spemann organizer function and suppresses secondary axis formation induced by ldb1 and lhx1/lim1 (By similarity).
Member: E3 ubiquitin ligase Rnf121, gene rnf121, UniProt Q6DD32, EC 2.3.2.27
  S-ubiquitinyl-[E2 ubiquitin-conjugating enzyme]-L-cysteine + [acceptor protein]-L-lysine = [E2 ubiquitin-conjugating enzyme]-L-cysteine + N(6)-ubiquitinyl-[acceptor protein]-L-lysine.
  Location: Endoplasmic reticulum membrane; Multi-pass membrane protein
  Evidence for the pathway: by similarity
Member: E3 ubiquitin-protein ligase RNF126-A, gene rnf126-a, UniProt Q7T0Q3, EC 2.3.2.27
  S-ubiquitinyl-[E2 ubiquitin-conjugating enzyme]-L-cysteine + [acceptor protein]-L-lysine = [E2 ubiquitin-conjugating enzyme]-L-cysteine + N(6)-ubiquitinyl-[acceptor protein]-L-lysine.
  Location: Cytoplasm. Nucleus
  Evidence for the pathway: by similarity
Member: E3 ubiquitin-protein ligase RNF126-B, gene rnf126-b, UniProt Q6IRP0, EC 2.3.2.27
  S-ubiquitinyl-[E2 ubiquitin-conjugating enzyme]-L-cysteine + [acceptor protein]-L-lysine = [E2 ubiquitin-conjugating enzyme]-L-cysteine + N(6)-ubiquitinyl-[acceptor protein]-L-lysine.
  Location: Cytoplasm. Nucleus
  Evidence for the pathway: by similarity
Member: E3 ubiquitin-protein ligase RNF128, gene rnf128, UniProt Q8AWW4, EC 2.3.2.27
  S-ubiquitinyl-[E2 ubiquitin-conjugating enzyme]-L-cysteine + [acceptor protein]-L-lysine = [E2 ubiquitin-conjugating enzyme]-L-cysteine + N(6)-ubiquitinyl-[acceptor protein]-L-lysine.
  Location: Endomembrane system; Single-pass membrane protein. Cytoplasm, perinuclear region
  Function: E3 ubiquitin-protein ligase that catalyzes polyubiquitin chains (By similarity). Converts epidermis into cement gland and neural tissue in whole embryos.
Member: E3 ubiquitin-protein ligase RNF138, gene rnf138, UniProt Q1L721, EC 2.3.2.27
  S-ubiquitinyl-[E2 ubiquitin-conjugating enzyme]-L-cysteine + [acceptor protein]-L-lysine = [E2 ubiquitin-conjugating enzyme]-L-cysteine + N(6)-ubiquitinyl-[acceptor protein]-L-lysine.
  Location: Chromosome
  Evidence for the pathway: experimental (PMID:16714285)
Member: E3 ubiquitin-protein ligase rnf146, gene rnf146, UniProt Q6GQD5, EC 2.3.2.27
  S-ubiquitinyl-[E2 ubiquitin-conjugating enzyme]-L-cysteine + [acceptor protein]-L-lysine = [E2 ubiquitin-conjugating enzyme]-L-cysteine + N(6)-ubiquitinyl-[acceptor protein]-L-lysine.
  Regulation: The RING-type domain is predominantly in an inactive state. Poly-ADP-ribose-binding triggers the allosteric switch to the RING-active state, promoting E3 ubiquitin-protein ligase activity.
  Location: Cytoplasm, cytosol. Nucleus
  Evidence for the pathway: by similarity
Member: E3 ubiquitin-protein ligase RNF149, gene rnf149, UniProt Q6NRX0, EC 2.3.2.27
  S-ubiquitinyl-[E2 ubiquitin-conjugating enzyme]-L-cysteine + [acceptor protein]-L-lysine = [E2 ubiquitin-conjugating enzyme]-L-cysteine + N(6)-ubiquitinyl-[acceptor protein]-L-lysine.
  Location: Membrane; Single-pass membrane protein
Member: E3 ubiquitin-protein ligase rnf152-A, gene rnf152-a, UniProt Q6GND7, EC 2.3.2.27
  S-ubiquitinyl-[E2 ubiquitin-conjugating enzyme]-L-cysteine + [acceptor protein]-L-lysine = [E2 ubiquitin-conjugating enzyme]-L-cysteine + N(6)-ubiquitinyl-[acceptor protein]-L-lysine.
  Location: Lysosome membrane; Single-pass membrane protein
  Function: E3 ubiquitin-protein ligase that acts as a negative regulator of mTORC1 signaling by mediating ubiquitination of RagA/RRAGA and RHEB. Catalyzes 'Lys-63'-linked polyubiquitination of RagA/RRAGA in response to amino acid starvation, thereby regulating mTORC1 signaling. Also mediates monoubiquitination of RHEB, promoting its association with the TSC-TBC complex and subsequent inhibition. Also mediates 'Lys-48'-linked polyubiquitination of target proteins and their subsequent targeting to the proteasome for degradation.
  Evidence for the pathway: by similarity
Member: E3 ubiquitin-protein ligase rnf152-B, gene rnf152-b, UniProt Q68EV7, EC 2.3.2.27
  S-ubiquitinyl-[E2 ubiquitin-conjugating enzyme]-L-cysteine + [acceptor protein]-L-lysine = [E2 ubiquitin-conjugating enzyme]-L-cysteine + N(6)-ubiquitinyl-[acceptor protein]-L-lysine.
  Location: Lysosome membrane; Single-pass membrane protein
  Evidence for the pathway: by similarity
Member: E3 ubiquitin-protein ligase RNF166, gene rnf166, UniProt Q3KPU8, EC 2.3.2.27
  S-ubiquitinyl-[E2 ubiquitin-conjugating enzyme]-L-cysteine + [acceptor protein]-L-lysine = [E2 ubiquitin-conjugating enzyme]-L-cysteine + N(6)-ubiquitinyl-[acceptor protein]-L-lysine.
  Location: Cytoplasm
  Evidence for the pathway: by similarity
Member: E3 ubiquitin-protein ligase rnf168, gene rnf168, UniProt Q6INS5, EC 2.3.2.27
  S-ubiquitinyl-[E2 ubiquitin-conjugating enzyme]-L-cysteine + [acceptor protein]-L-lysine = [E2 ubiquitin-conjugating enzyme]-L-cysteine + N(6)-ubiquitinyl-[acceptor protein]-L-lysine.
  Location: Nucleus
  Evidence for the pathway: by sequence model
Member: E3 ubiquitin-protein ligase RNF170, gene rnf170, UniProt Q5PPX5, EC 2.3.2.27
  S-ubiquitinyl-[E2 ubiquitin-conjugating enzyme]-L-cysteine + [acceptor protein]-L-lysine = [E2 ubiquitin-conjugating enzyme]-L-cysteine + N(6)-ubiquitinyl-[acceptor protein]-L-lysine.
  Location: Endoplasmic reticulum membrane; Multi-pass membrane protein
Member: E3 ubiquitin-protein ligase RNF181, gene rnf181, UniProt Q6GPV5, EC 2.3.2.27
  S-ubiquitinyl-[E2 ubiquitin-conjugating enzyme]-L-cysteine + [acceptor protein]-L-lysine = [E2 ubiquitin-conjugating enzyme]-L-cysteine + N(6)-ubiquitinyl-[acceptor protein]-L-lysine.
  Evidence for the pathway: by similarity
Member: E3 ubiquitin-protein ligase RNF182, gene rnf182, UniProt Q6INB3, EC 2.3.2.27
  S-ubiquitinyl-[E2 ubiquitin-conjugating enzyme]-L-cysteine + [acceptor protein]-L-lysine = [E2 ubiquitin-conjugating enzyme]-L-cysteine + N(6)-ubiquitinyl-[acceptor protein]-L-lysine.
  Location: Membrane; Multi-pass membrane protein. Cytoplasm
  Function: E3 ubiquitin-protein ligase that mediates the ubiquitination of atp6v0c and targets it to degradation via the ubiquitin-proteasome pathway.
Member: E3 ubiquitin-protein ligase RNF19B, gene rnf19b, UniProt Q08B84, EC 2.3.2.31
  [E2 ubiquitin-conjugating enzyme]-S-ubiquitinyl-L-cysteine + [acceptor protein]-L-lysine = [E2 ubiquitin-conjugating enzyme]-L-cysteine + [acceptor protein]-N(6)-ubiquitinyl-L-lysine.
  Location: Cytoplasmic granule membrane; Multi-pass membrane protein. Endoplasmic reticulum membrane; Multi-pass membrane protein
Member: E3 ubiquitin-protein ligase RING2-A, gene rnf2-a, UniProt Q66J69, EC 2.3.2.27
  S-ubiquitinyl-[E2 ubiquitin-conjugating enzyme]-L-cysteine + [acceptor protein]-L-lysine = [E2 ubiquitin-conjugating enzyme]-L-cysteine + N(6)-ubiquitinyl-[acceptor protein]-L-lysine.
  Location: Nucleus. Cytoplasm. Chromosome
  Function: E3 ubiquitin-protein ligase that mediates monoubiquitination of 'Lys-119' of histone H2A (H2AK119Ub), thereby playing a central role in histone code and gene regulation. H2AK119Ub gives a specific tag for epigenetic transcriptional repression. Essential component of a Polycomb group (PcG) multiprotein PRC1-like complex, a complex class required to maintain the transcriptionally repressive state of many genes, including Hox genes, throughout development. PcG PRC1 complex acts via chromatin remodeling and modification of histones, rendering chromatin heritably changed in its expressibility.
  Evidence for the pathway: by similarity
Member: E3 ubiquitin-protein ligase RING2-B, gene rnf2-b, UniProt Q7ZWM8, EC 2.3.2.27
  S-ubiquitinyl-[E2 ubiquitin-conjugating enzyme]-L-cysteine + [acceptor protein]-L-lysine = [E2 ubiquitin-conjugating enzyme]-L-cysteine + N(6)-ubiquitinyl-[acceptor protein]-L-lysine.
  Location: Nucleus. Cytoplasm. Chromosome
  Function: E3 ubiquitin-protein ligase that mediates monoubiquitination of 'Lys-119' of histone H2A (H2AK119Ub), thereby playing a central role in histone code and gene regulation. H2AK119Ub gives a specific tag for epigenetic transcriptional repression. Essential component of a Polycomb group (PcG) multiprotein PRC1-like complex, a complex class required to maintain the transcriptionally repressive state of many genes, including Hox genes, throughout development. PcG PRC1 complex acts via chromatin remodeling and modification of histones, rendering chromatin heritably changed in its expressibility.
  Evidence for the pathway: by similarity
Member: E3 ubiquitin-protein ligase RNF217, gene rnf217, UniProt Q4KLT0, EC 2.3.2.31
  [E2 ubiquitin-conjugating enzyme]-S-ubiquitinyl-L-cysteine + [acceptor protein]-L-lysine = [E2 ubiquitin-conjugating enzyme]-L-cysteine + [acceptor protein]-N(6)-ubiquitinyl-L-lysine.
  Location: Cytoplasm. Membrane; Single-pass membrane protein
  Function: E3 ubiquitin-protein ligase which accepts ubiquitin from E2 ubiquitin-conjugating enzymes in the form of a thioester and then directly transfers the ubiquitin to targeted substrates. Mediates the degradation of the iron exporter ferroportin/SLC40A1 and thus regulates iron homeostasis.
Member: E3 ubiquitin-protein ligase NRDP1, gene rnf41, UniProt Q5FWL3, EC 2.3.2.27
  S-ubiquitinyl-[E2 ubiquitin-conjugating enzyme]-L-cysteine + [acceptor protein]-L-lysine = [E2 ubiquitin-conjugating enzyme]-L-cysteine + N(6)-ubiquitinyl-[acceptor protein]-L-lysine.
Member: E3 ubiquitin-protein ligase rnf8-A, gene rnf8-A, UniProt Q7ZX20, EC 2.3.2.27
  S-ubiquitinyl-[E2 ubiquitin-conjugating enzyme]-L-cysteine + [acceptor protein]-L-lysine = [E2 ubiquitin-conjugating enzyme]-L-cysteine + N(6)-ubiquitinyl-[acceptor protein]-L-lysine.
  Location: Nucleus
  Function: E3 ubiquitin-protein ligase that plays a key role in DNA damage signaling via 2 distinct roles: by mediating the 'Lys-63'-linked ubiquitination of histones H2A and H2AX and promoting the recruitment of DNA repair proteins at double-strand breaks (DSBs) sites, and by catalyzing 'Lys-48'-linked ubiquitination to remove target proteins from DNA damage sites. Following DNA DSBs, it is recruited to the sites of damage by ATM-phosphorylated mdc1 and catalyzes the 'Lys-63'-linked ubiquitination of histones H2A and H2AX, thereby promoting the formation of tp53bp1 and brca1 ionizing radiation-induced foci (IRIF). H2A ubiquitination also mediates the ATM-dependent transcriptional silencing at regions flanking DSBs in cis, a mechanism to avoid collision between transcription and repair intermediates. Also catalyzes the formation of 'Lys-48'-linked polyubiquitin chains, leading to degradation of substrate proteins. In addition to its function in damage signaling, also plays a role in higher-order chromatin structure by mediating extensive chromatin decondensation.
  Evidence for the pathway: by sequence model
Member: E3 ubiquitin-protein ligase rnf8-B, gene rnf8-B, UniProt Q6NRG0, EC 2.3.2.27
  S-ubiquitinyl-[E2 ubiquitin-conjugating enzyme]-L-cysteine + [acceptor protein]-L-lysine = [E2 ubiquitin-conjugating enzyme]-L-cysteine + N(6)-ubiquitinyl-[acceptor protein]-L-lysine.
  Location: Nucleus
  Function: E3 ubiquitin-protein ligase that plays a key role in DNA damage signaling via 2 distinct roles: by mediating the 'Lys-63'-linked ubiquitination of histones H2A and H2AX and promoting the recruitment of DNA repair proteins at double-strand breaks (DSBs) sites, and by catalyzing 'Lys-48'-linked ubiquitination to remove target proteins from DNA damage sites. Following DNA DSBs, it is recruited to the sites of damage by ATM-phosphorylated mdc1 and catalyzes the 'Lys-63'-linked ubiquitination of histones H2A and H2AX, thereby promoting the formation of tp53bp1 and brca1 ionizing radiation-induced foci (IRIF). H2A ubiquitination also mediates the ATM-dependent transcriptional silencing at regions flanking DSBs in cis, a mechanism to avoid collision between transcription and repair intermediates. Also catalyzes the formation of 'Lys-48'-linked polyubiquitin chains, leading to degradation of substrate proteins. In addition to its function in damage signaling, also plays a role in higher-order chromatin structure by mediating extensive chromatin decondensation.
  Evidence for the pathway: by sequence model
Member: E3 ubiquitin-protein ligase RNFT1, gene rnft1, UniProt Q6NTV1, EC 2.3.2.27
  S-ubiquitinyl-[E2 ubiquitin-conjugating enzyme]-L-cysteine + [acceptor protein]-L-lysine = [E2 ubiquitin-conjugating enzyme]-L-cysteine + N(6)-ubiquitinyl-[acceptor protein]-L-lysine.
  Location: Endoplasmic reticulum membrane; Multi-pass membrane protein
  Evidence for the pathway: by similarity
Member: E3 ubiquitin-protein ligase SH3RF1, gene sh3rf1, UniProt Q6NRD3, EC 2.3.2.27
  S-ubiquitinyl-[E2 ubiquitin-conjugating enzyme]-L-cysteine + [acceptor protein]-L-lysine = [E2 ubiquitin-conjugating enzyme]-L-cysteine + N(6)-ubiquitinyl-[acceptor protein]-L-lysine.
  Location: Cytoplasm, perinuclear region. Cell projection, lamellipodium. Golgi apparatus, trans-Golgi network
Member: E3 ubiquitin-protein ligase siah2, gene siah2, UniProt Q9I8X5, EC 2.3.2.27
  S-ubiquitinyl-[E2 ubiquitin-conjugating enzyme]-L-cysteine + [acceptor protein]-L-lysine = [E2 ubiquitin-conjugating enzyme]-L-cysteine + N(6)-ubiquitinyl-[acceptor protein]-L-lysine.
  Location: Cytoplasm
  Function: E3 ubiquitin-protein ligase that mediates ubiquitination and subsequent proteasomal degradation of target proteins. E3 ubiquitin ligases accept ubiquitin from an E2 ubiquitin-conjugating enzyme in the form of a thioester and then directly transfers the ubiquitin to targeted substrates. Involved in eye morphogenesis, probably triggers the ubiquitin-mediated degradation of different substrates (PubMed:11335112). May play a role in the regulation of the cellular clock function (By similarity).
Member: S-phase kinase-associated protein 1, gene skp1, UniProt Q71U00
  Function: Essential component of the SCF (SKP1-CUL1-F-box protein) ubiquitin ligase complex, which mediates the ubiquitination of proteins involved in cell cycle progression, signal transduction and transcription. In the SCF complex, serves as an adapter that links the F-box protein to CUL1 (By similarity).
Member: E3 ubiquitin-protein ligase SMURF1, gene smurf1, UniProt Q9PUN2, EC 2.3.2.26
  S-ubiquitinyl-[E2 ubiquitin-conjugating enzyme]-L-cysteine + [acceptor protein]-L-lysine = [E2 ubiquitin-conjugating enzyme]-L-cysteine + N(6)-ubiquitinyl-[acceptor protein]-L-lysine.
  Location: Cytoplasm. Cell membrane; Peripheral membrane protein; Cytoplasmic side
  Function: E3 ubiquitin-protein ligase that acts as a negative regulator of BMP signaling pathway. Mediates ubiquitination and degradation of smad1 and smad5, 2 receptor-regulated SMADs specific for the BMP pathway. Promotes ubiquitination and subsequent proteasomal degradation of TRAF family members and rhoa. May play a role in dendrite formation by melanocytes. Acts as a positive regulator of smoothened signaling pathway by mediating ubiquitination of PTCH1.
  Evidence for the pathway: by similarity
Member: E3 ubiquitin-protein ligase SMURF2, gene smurf2, UniProt Q2TAS2, EC 2.3.2.26
  S-ubiquitinyl-[E2 ubiquitin-conjugating enzyme]-L-cysteine + [acceptor protein]-L-lysine = [E2 ubiquitin-conjugating enzyme]-L-cysteine + N(6)-ubiquitinyl-[acceptor protein]-L-lysine.
  Location: Nucleus. Cytoplasm. Cell membrane. Membrane raft
  Function: E3 ubiquitin-protein ligase which accepts ubiquitin from an E2 ubiquitin-conjugating enzyme in the form of a thioester and then directly transfers the ubiquitin to targeted substrates (By similarity). Interacts with SMAD7 to trigger SMAD7-mediated transforming growth factor beta/TGF-beta receptor ubiquitin-dependent degradation, thereby down-regulating TGF-beta signaling (By similarity). Acts as an activator of ferroptosis by mediating ubiquitination and degradation of GSTP1, thereby preventing detoxification of 4-hydroxynonenal (4-HNE) reactive aldehyde (By similarity). Acts as a positive regulator of smoothened signaling pathway by mediating ubiquitination of PTCH1 (By similarity).
Member: Speckle-type POZ protein A, gene spop-a, UniProt Q7ZX06
  Location: Nucleus. Nucleus speckle
  Function: Component of a cullin-RING-based BCR (BTB-CUL3-RBX1) E3 ubiquitin-protein ligase complex that mediates the ubiquitination of target proteins, leading most often to their proteasomal degradation.
Member: Speckle-type POZ protein B, gene spop-b, UniProt Q0IHH9
  Location: Nucleus. Nucleus speckle
  Function: Component of a cullin-RING-based BCR (BTB-CUL3-RBX1) E3 ubiquitin-protein ligase complex that mediates the ubiquitination of target proteins, leading most often to their proteasomal degradation.
Member: Speckle-type POZ protein-like, gene spopl, UniProt Q6GR09
  Location: Nucleus
  Function: Component of a cullin-RING-based BCR (BTB-CUL3-RBX1) E3 ubiquitin-protein ligase complex that mediates the ubiquitination and subsequent proteasomal degradation of target proteins, but with relatively low efficiency.
Member: SPRY domain-containing SOCS box protein 3, gene spsb3, UniProt Q5M9B1
  Location: Nucleus
  Function: Substrate-recognition component of a cullin-5-RING E3 ubiquitin-protein ligase complex (ECS complex, also named CRL5 complex), which mediates the ubiquitination and subsequent proteasomal degradation of target proteins.
  Evidence for the pathway: by similarity
Member: E3 ubiquitin-protein ligase synoviolin A, gene syvn1-a, UniProt Q6NRL6, EC 2.3.2.27
  S-ubiquitinyl-[E2 ubiquitin-conjugating enzyme]-L-cysteine + [acceptor protein]-L-lysine = [E2 ubiquitin-conjugating enzyme]-L-cysteine + N(6)-ubiquitinyl-[acceptor protein]-L-lysine.
  Location: Endoplasmic reticulum membrane; Multi-pass membrane protein
Member: E3 ubiquitin-protein ligase synoviolin B, gene syvn1-b, UniProt Q5XHH7, EC 2.3.2.27
  S-ubiquitinyl-[E2 ubiquitin-conjugating enzyme]-L-cysteine + [acceptor protein]-L-lysine = [E2 ubiquitin-conjugating enzyme]-L-cysteine + N(6)-ubiquitinyl-[acceptor protein]-L-lysine.
  Location: Endoplasmic reticulum membrane; Multi-pass membrane protein
Member: E3 ubiquitin-protein ligase TM129, gene tmem129, UniProt Q6IR55, EC 2.3.2.27
  S-ubiquitinyl-[E2 ubiquitin-conjugating enzyme]-L-cysteine + [acceptor protein]-L-lysine = [E2 ubiquitin-conjugating enzyme]-L-cysteine + N(6)-ubiquitinyl-[acceptor protein]-L-lysine.
  Location: Endoplasmic reticulum membrane; Multi-pass membrane protein
  Function: E3 ubiquitin-protein ligase involved in ER-associated protein degradation, preferentially associates with the E2 enzyme UBE2J2.
Member: BTB/POZ domain-containing adapter for CUL3-mediated RhoA degradation protein 2, gene tnfaip1, UniProt Q5EAX2
  Location: Cytoplasm. Nucleus. Endosome
  Function: Substrate-specific adapter of a BCR (BTB-CUL3-RBX1) E3 ubiquitin-protein ligase complex involved in regulation of cytoskeleton structure. The BCR(TNFAIP1) E3 ubiquitin ligase complex mediates the ubiquitination of target proteins, leading to their degradation by the proteasome (By similarity).
Member: TNF receptor-associated factor 6-A, gene traf6-a, UniProt Q3MV19, EC 2.3.2.27
  S-ubiquitinyl-[E2 ubiquitin-conjugating enzyme]-L-cysteine + [acceptor protein]-L-lysine = [E2 ubiquitin-conjugating enzyme]-L-cysteine + N(6)-ubiquitinyl-[acceptor protein]-L-lysine.
  Location: Cytoplasm. Cytoplasm, cell cortex. Nucleus. Lipid droplet
  Evidence for the pathway: by similarity
Member: TNF receptor-associated factor 6-B, gene traf6-b, UniProt Q6DJN2, EC 2.3.2.27
  S-ubiquitinyl-[E2 ubiquitin-conjugating enzyme]-L-cysteine + [acceptor protein]-L-lysine = [E2 ubiquitin-conjugating enzyme]-L-cysteine + N(6)-ubiquitinyl-[acceptor protein]-L-lysine.
  Location: Cytoplasm. Cytoplasm, cell cortex. Nucleus. Lipid droplet
  Evidence for the pathway: by similarity
Member: E3 ubiquitin-protein ligase TRAIP, gene traip, UniProt Q6NRV0, EC 2.3.2.27
  S-ubiquitinyl-[E2 ubiquitin-conjugating enzyme]-L-cysteine + [acceptor protein]-L-lysine = [E2 ubiquitin-conjugating enzyme]-L-cysteine + N(6)-ubiquitinyl-[acceptor protein]-L-lysine. PMID:30842657, PMID:30979826
  Location: Nucleus, nucleoplasm. Nucleus, nucleolus. Chromosome. Cytoplasm
  Function: E3 ubiquitin ligase required to protect genome stability in response to replication stress (PubMed:30842657, PubMed:30849395, PubMed:30979826). Acts as a key regulator of interstrand cross-link repair, which takes place when both strands of duplex DNA are covalently tethered together, thereby blocking replication and transcription (PubMed:30842657, PubMed:30849395, PubMed:30979826). Controls the choice between the two pathways of replication-coupled interstrand-cross-link repair by mediating ubiquitination of mcm7 subunit of the CMG helicase complex (PubMed:30842657). Short ubiquitin chains on mcm7 promote recruitment of DNA glycosylase neil3 (PubMed:30842657). If the interstrand cross-link cannot be cleaved by neil3, the ubiquitin chains continue to grow on mcm7, promoting the unloading of the CMG helicase complex by the vcp/p97 ATPase, enabling the Fanconi anemia DNA repair pathway (PubMed:30842657, PubMed:30979826). Only catalyzes ubiquitination of mcm7 when forks converge (PubMed:30842657). Also involved in the repair of covalent DNA-protein cross-links (DPCs) during DNA synthesis: promotes ubiquitination of DPCs, leading to their degradation by the proteasome (PubMed:30595436). Also acts as a negative regulator of innate immune signaling by inhibiting activation of NF-kappa-B mediated by TNF (By similarity).
  Evidence for the pathway: experimental (PMID:30842657, PMID:30979826)
Member: E3 ubiquitin-protein ligase TRIM33, gene trim33, UniProt Q56R14, EC 2.3.2.27
  S-ubiquitinyl-[E2 ubiquitin-conjugating enzyme]-L-cysteine + [acceptor protein]-L-lysine = [E2 ubiquitin-conjugating enzyme]-L-cysteine + N(6)-ubiquitinyl-[acceptor protein]-L-lysine.
  Location: Nucleus
  Function: Acts as an E3 ubiquitin-protein ligase for smad4. Promotes ectoderm embryonic development at the expense of other germ layers. Inhibits mesodermal differentiation. Promotes neural development of the ectoderm. Promotes smad4 alpha degradation via the ubiquitin proteasome pathway. May act as a transcriptional repressor (By similarity).
Member: Tripartite motif-containing protein 72, gene trim72, UniProt Q6PGR9, EC 2.3.2.27
  S-ubiquitinyl-[E2 ubiquitin-conjugating enzyme]-L-cysteine + [acceptor protein]-L-lysine = [E2 ubiquitin-conjugating enzyme]-L-cysteine + N(6)-ubiquitinyl-[acceptor protein]-L-lysine.
  Regulation: Specifically binds phosphatidylserine (By similarity). The binding to phospholipids enhances ubiquitination activity (By similarity).
  Location: Cell membrane, sarcolemma. Cytoplasmic vesicle membrane
  Evidence for the pathway: by similarity
Member: Ubiquitin-conjugating enzyme E2 C, gene ube2c, UniProt P56616, EC 2.3.2.23, 2.3.2.24
  S-ubiquitinyl-[E1 ubiquitin-activating enzyme]-L-cysteine + [E2 ubiquitin-conjugating enzyme]-L-cysteine = [E1 ubiquitin-activating enzyme]-L-cysteine + S-ubiquitinyl-[E2 ubiquitin-conjugating enzyme]-L-cysteine.
  S-ubiquitinyl-[E1 ubiquitin-activating enzyme]-L-cysteine + [acceptor protein]-L-lysine = [E1 ubiquitin-activating enzyme]-L-cysteine + N(6)-monoubiquitinyl-[acceptor protein]-L-lysine.
  Function: Catalyzes the covalent attachment of ubiquitin to other proteins. Acts as an essential factor of the anaphase promoting complex/cyclosome (APC/C), a cell cycle-regulated ubiquitin ligase that controls progression through mitosis. Acts by initiating 'Lys-11'-linked polyubiquitin chains on APC/C substrates, leading to the degradation of APC/C substrates by the proteasome and promoting mitotic exit.
  Evidence for the pathway: by sequence model
Member: Ubiquitin-conjugating enzyme E2 D2, gene ube2d2, UniProt P62840, EC 2.3.2.23, 2.3.2.24
  S-ubiquitinyl-[E1 ubiquitin-activating enzyme]-L-cysteine + [E2 ubiquitin-conjugating enzyme]-L-cysteine = [E1 ubiquitin-activating enzyme]-L-cysteine + S-ubiquitinyl-[E2 ubiquitin-conjugating enzyme]-L-cysteine.
  S-ubiquitinyl-[E1 ubiquitin-activating enzyme]-L-cysteine + [acceptor protein]-L-lysine = [E1 ubiquitin-activating enzyme]-L-cysteine + N(6)-monoubiquitinyl-[acceptor protein]-L-lysine.
  Evidence for the pathway: by sequence model
Member: Ubiquitin-conjugating enzyme E2 D4, gene ube2d4, UniProt A5PKP9, EC 2.3.2.23
  S-ubiquitinyl-[E1 ubiquitin-activating enzyme]-L-cysteine + [E2 ubiquitin-conjugating enzyme]-L-cysteine = [E1 ubiquitin-activating enzyme]-L-cysteine + S-ubiquitinyl-[E2 ubiquitin-conjugating enzyme]-L-cysteine.
  Function: Catalyzes the covalent attachment of ubiquitin to other proteins. Regulates pronephros development, possibly by promoting ubiquitination and thus inactivation or degradation of map3k10/mlk2.
  Evidence for the pathway: by similarity
Member: Ubiquitin-conjugating enzyme E2 S-A, gene ube2s-a, UniProt A1L3K1, EC 2.3.2.23
  S-ubiquitinyl-[E1 ubiquitin-activating enzyme]-L-cysteine + [E2 ubiquitin-conjugating enzyme]-L-cysteine = [E1 ubiquitin-activating enzyme]-L-cysteine + S-ubiquitinyl-[E2 ubiquitin-conjugating enzyme]-L-cysteine.
  Function: Catalyzes the covalent attachment of ubiquitin to other proteins. Acts as an essential factor of the anaphase promoting complex/cyclosome (APC/C), a cell cycle-regulated ubiquitin ligase that controls progression through mitosis. Acts by specifically elongating 'Lys-11'-linked polyubiquitin chains initiated by the E2 enzyme ube2c/ubch10 on APC/C substrates, enhancing the degradation of APC/C substrates by the proteasome and promoting mitotic exit.
  Evidence for the pathway: by sequence model
Member: Ubiquitin-conjugating enzyme E2 S-B, gene ube2s-b, UniProt Q8AVU2, EC 2.3.2.23
  S-ubiquitinyl-[E1 ubiquitin-activating enzyme]-L-cysteine + [E2 ubiquitin-conjugating enzyme]-L-cysteine = [E1 ubiquitin-activating enzyme]-L-cysteine + S-ubiquitinyl-[E2 ubiquitin-conjugating enzyme]-L-cysteine.
  Evidence for the pathway: by sequence model
Member: Ubiquitin-conjugating enzyme E2 S-C, gene ube2s-c, UniProt Q76EZ2, EC 2.3.2.23
  S-ubiquitinyl-[E1 ubiquitin-activating enzyme]-L-cysteine + [E2 ubiquitin-conjugating enzyme]-L-cysteine = [E1 ubiquitin-activating enzyme]-L-cysteine + S-ubiquitinyl-[E2 ubiquitin-conjugating enzyme]-L-cysteine.
  Evidence for the pathway: by sequence model
Member: Ubiquitin-conjugating enzyme E2 T, gene ube2t, UniProt Q7ZY08, EC 2.3.2.23
  S-ubiquitinyl-[E1 ubiquitin-activating enzyme]-L-cysteine + [E2 ubiquitin-conjugating enzyme]-L-cysteine = [E1 ubiquitin-activating enzyme]-L-cysteine + S-ubiquitinyl-[E2 ubiquitin-conjugating enzyme]-L-cysteine.
  Location: Nucleus
  Function: Accepts ubiquitin from the E1 complex and catalyzes its covalent attachment to other proteins. Catalyzes monoubiquitination. Involved in DNA repair.
  Evidence for the pathway: by sequence model
Member: Ubiquitin-conjugating enzyme E2 Z, gene ube2z, UniProt Q6PCF7, EC 2.3.2.23
  S-ubiquitinyl-[E1 ubiquitin-activating enzyme]-L-cysteine + [E2 ubiquitin-conjugating enzyme]-L-cysteine = [E1 ubiquitin-activating enzyme]-L-cysteine + S-ubiquitinyl-[E2 ubiquitin-conjugating enzyme]-L-cysteine.
  Location: Cytoplasm. Nucleus
  Evidence for the pathway: by sequence model
Member: E3 ubiquitin-protein ligase UHRF1, gene uhrf1, UniProt B6CHA3, EC 2.3.2.27
  S-ubiquitinyl-[E2 ubiquitin-conjugating enzyme]-L-cysteine + [acceptor protein]-L-lysine = [E2 ubiquitin-conjugating enzyme]-L-cysteine + N(6)-ubiquitinyl-[acceptor protein]-L-lysine.
  Location: Nucleus. Chromosome
  Evidence for the pathway: by similarity
Member: GATOR2 complex protein WDR24, gene wdr24, UniProt Q7ZX22, EC 2.3.2.27
  S-ubiquitinyl-[E2 ubiquitin-conjugating enzyme]-L-cysteine + [acceptor protein]-L-lysine = [E2 ubiquitin-conjugating enzyme]-L-cysteine + N(6)-ubiquitinyl-[acceptor protein]-L-lysine.
  Regulation: The GATOR2 complex is negatively regulated by the upstream amino acid sensors CASTOR1 and SESN2, which sequester the GATOR2 complex in absence of amino acids. In the presence of abundant amino acids, GATOR2 is released from CASTOR1 and SESN2 and activated.
  Location: Lysosome membrane
  Evidence for the pathway: by similarity
Member: E3 ubiquitin-protein ligase ZNRF1, gene znrf1, UniProt Q66KG7, EC 2.3.2.27
  S-ubiquitinyl-[E2 ubiquitin-conjugating enzyme]-L-cysteine + [acceptor protein]-L-lysine = [E2 ubiquitin-conjugating enzyme]-L-cysteine + N(6)-ubiquitinyl-[acceptor protein]-L-lysine.
  Location: Endosome. Lysosome. Membrane; Peripheral membrane protein
Member: E3 ubiquitin-protein ligase ZNRF3, gene znrf3, UniProt Q4KLR8, EC 2.3.2.27
  S-ubiquitinyl-[E2 ubiquitin-conjugating enzyme]-L-cysteine + [acceptor protein]-L-lysine = [E2 ubiquitin-conjugating enzyme]-L-cysteine + N(6)-ubiquitinyl-[acceptor protein]-L-lysine.
  Location: Cell membrane; Single-pass type I membrane protein
